RHEA:31787: adenosine tuberculosinyltransferase

Enzyme classification: EC 2.5.1.153, adenosine tuberculosinyltransferase
Equation: tuberculosinyl diphosphate + H2O = (13R)-edaxadiene + diphosphate
Participants:
- tuberculosinyl diphosphate [tuberculosinyl diphosphate(3−)]: CHEBI:58822; formula C20H33O7P2, charge -3; SMILES C/C(=C\COP(=O)([O-])OP(=O)([O-])[O-])CC[C@@]1(C)[C@@H]2CCCC(C)(C)C2=CC[C@@H]1C
- H2O [water]: CHEBI:15377; formula H2O, charge 0; SMILES O
- (13R)-edaxadiene: CHEBI:63178; formula C20H34O, charge 0; SMILES C=C[C@](C)(O)CC[C@@]1(C)[C@@H]2CCCC(C)(C)C2=CC[C@@H]1C
- diphosphate [diphosphate(3−)]: CHEBI:33019; formula HO7P2, charge -3; SMILES O=P([O-])([O-])OP(=O)([O-])O
Reaction SMILES (left to right): [H][C@@]12CCCC(C)(C)C1=CC[C@H](C)[C@@]2(C)CC/C(C)=C/COP(=O)([O-])OP(=O)([O-])[O-].[H]O[H]>>[H][C@@]12CCCC(C)(C)C1=CC[C@H](C)[C@@]2(C)CC[C@@](C)(O)C=C.O=P([O-])([O-])OP(=O)([O-])O
Status: approved, chemically balanced.
Cross-references: MetaCyc RXN-14039

Enzymes curated in Swiss-Prot (2 proteins, 2 organisms):
- Mycobacterium tuberculosis (strain ATCC 25618 / H37Rv): Rv3378c, Tuberculosinyl adenosine transferase (P9WJ61; experimental; PMID:21228491, PMID:24475925)
- Mycobacterium tuberculosis (strain CDC 1551 / Oshkosh): MT3488, Tuberculosinyl adenosine transferase (P9WJ60; by similarity)

Literature: PMID:24475925, PMID:21290071, PMID:21228491
